Oxidized-nitrogenase-reductases (cpd27762) in ModelSEED biochemistry

MetaCyc Oxidized-nitrogenase-reductases

Formed in:
- 16 ATP + Oxidized-nitrogen-reductases + Reduced-nitrogenase-reductases <=> 16 ADP + 16 Phosphate + Oxidized-nitrogenase-reductases + Reduced-nitrogen-reductases (rxn19699)
Consumed in:
- Oxidized-nitrogenase-reductases + 8 Reduced-ferredoxins <=> 8 Oxidized-ferredoxins + Reduced-nitrogenase-reductases (rxn19697)